# Eseramine
KEGG compound C09170
Also called: (3aS-cis)-3,3a,8,8a-Tetrahydro-N,3a,8-trimethyl-5-[[(methylamino)carbonyl]oxy]-pyrrolo[2,3-b]indole-1(2H)-carboxamide

[Properties]
* Formula: C16H22N4O3
* Exact mass: 318.1692
* Mol weight: 318.37

[Classification]
* Phytochemical compounds > Alkaloids > Alkaloids derived from tryptophan and anthranilic acid > Pyrroloindole alkaloids

[Cross-references]
* CAS: 6091-57-2
* PubChem: 11362
* KNApSAcK: C00001725
* NIKKAJI: J12.769H
